MNXR202140: reaction in the MetaNetX namespace

Reaction: CMP-N-acetyl-beta-neuraminate (MNXM1103953) [side 1] + UMP (MNXM1104823) [side 2] = CMP-N-acetyl-beta-neuraminate (MNXM1103953) [side 2] + UMP (MNXM1104823) [side 1]
Mass and charge balanced. Transport between compartments.
Compounds:
- CMP-N-acetyl-beta-neuraminate (MNXM1103953; chebi:57812), C20H29N4O16P, charge -2, SMILES CC(=O)N[C@H]1[C@H]([C@H](O)[C@H](O)CO)O[C@](OP(=O)([O-])OC[C@H]2O[C@@H](N3C=CC(N)=NC3=O)[C@H](O)[C@@H]2O)(C(=O)[O-])C[C@@H]1O
- UMP (MNXM1104823; chebi:57865), C9H11N2O9P, charge -2, SMILES O=C1C=CN([C@@H]2O[C@H](COP(=O)([O-])[O-])[C@@H](O)[C@H]2O)C(=O)N1

The same reaction in each source database:
- Rhea 74643: UMP(out) + CMP-N-acetyl-beta-neuraminate(in) = UMP(in) + CMP-N-acetyl-beta-neuraminate(out)
